Pathway figure: Transforming growth factor beta (TGFB) receptor 3 (TGFBR3)-mediated canonical (left) and non-canonical (right) TGFB signaling pathways
Paper: Exploring TGFBR3 in disease pathogenesis: Mechanisms, clinical implications, and pharmacological modulation. Hui Song, et al. J Pharm Anal. 2026 Mar;16(3). PMC13015241, F2
Candidate Homo sapiens genes, from OCR of the figure and alias matching: TGFBR1, TGFBR2, TGFBR3, RHOA, CDC42

Caption: Transforming growth factor beta (TGF-β) receptor 3 (TGFBR3)-mediated canonical (left) and non-canonical (right) TGF-β signaling pathways. In the canonical pathway, TGFBR3 binds and presents TGF-β ligands to TGFBR2, which then recruits and phosphorylates TGFBR1. This activates mothers against decapentaplegic homolog (Smad)-dependent signaling cascades to regulate downstream gene transcription. Additionally, the extracellular domain of TGFBR3 can be proteolytically cleaved to generate a soluble form (soluble TGFBR3 (sTGFBR3)), which antagonizes TGF-β signaling by competitively binding TGF-β ligands. In the non-canonical pathway, the cytoplasmic domain of TGFBR3 interacts with Galpha-interacting protein (GAIP)-interacting protein, C terminus (GIPC) and β-arrestin 2 to modulate phosphatidylinositol 3-kinase (PI3K), mitogen-activated protein kinase (MAPK), and nuclear factor-kappaB (NF-κB) signaling pathways. P: phosphorylated; Cdc42: cell division cycle 42; RhoA: Ras homolog gene family member A
